Camphor
Rattus norvegicus, Comparative Toxicogenomics Database, MeSH D002164

Camphor results in decreased activity of protein:
- Cyp2b1 (PMID 9242356)

Interactions in context:
- Lidocaine promotes the reaction [Camphor results in increased activity of TRPV1 protein] (PMID 18172555)
